Pathway figure: Addicted Synapse: Mechanisms of Synaptic and Structural Plasticity in Nucleus Accumbens
Paper: The Addicted Synapse: Mechanisms of Synaptic and Structural Plasticity in Nucleus Accumbens. Scott J. Russo, et al. Trends Neurosci. ;33(6):267-276. PMC2891948, F2
Automatic matches of the figure's words to Mus musculus gene names (unchecked): Bdnf, Drd1, Drd2, Cdk5

Caption: Transcription factors, such as nuclear factor kappaB (NFκB), ΔFosB, cyclic AMP response element binding protein (CREB), and myocyte enhancing factor-2 (MEF2), play a role in regulating dendritic spines, and can be activated by a variety of signaling pathways. In addition to dopamine and opioid neurotransmitters, a key upstream signal may be brain-derived neurotrophic factor (BDNF) or other neurotrophins, which via receptor tyrosine kinases activate the Phosphoinositide 3-kinases (PI3K)-thymoma viral proto-oncogene (Akt), Ras-extracellular regulated kinase (ERK), and NFκB pathways, and ultimately regulate transcriptional activity and possibly control actin cytoskeletal dynamics through regulation of the Rho family of small GTPases (including Rac1 and p21-activated kinase (PAK1)). Activation of NFκB may occur additionally through a cytokine receptor mechanism to control spine plasticity, however, this remains speculative. Structural plasticity induced by psychostimulants can therefore result from manipulation of several signaling pathways that impinge upon actin assembly processes, with some of the changes mediated via altered gene expression. We hypothesize that the net effect of cocaine-induced activation of these fundamental signaling pathways are sensitized behavioral responses, although each pathway in isolation may produce distinct effects on addiction-like behavior and synaptic plasticity. PLCγ, phospholipase Cγ; IκK, inhibitory kappa kinase; IκB, nuclear factor of kappa light polypeptide gene enhancer in B-cells inhibitor; TrKB, tyrosine receptor kinase B; Drd, dopamine receptor; LIMK, lim domain kinase; WASP, Wiskott-Aldrich Syndrome proteins; Cdk5, cyclin-dependent kinase-5.
